GMP biosynthesis in Saccharolobus islandicus (strain Y.G.57.14 / Yellowstone #1) (Sulfolobus islandicus)

Class: Purine metabolism

Sub-pathway: GMP from XMP (L-Gln route)
Step 1 of 1: GMP synthase [glutamine-hydrolyzing] subunit B, gene guaAB (YG5714_2261), UniProt C3N905, EC 6.3.5.2
  XMP + L-glutamine + ATP + H2O = GMP + L-glutamate + AMP + diphosphate + 2 H(+) [RHEA:11680]
  Evidence for the pathway: by sequence model
